Pathway: tRNA-queuosine biosynthesis
Organism: Borreliella burgdorferi (strain ATCC 35210 / DSM 4680 / CIP 102532 / B31) (Borrelia burgdorferi)

Class: tRNA modification

Member: S-adenosylmethionine:tRNA ribosyltransferase-isomerase, gene queA (BB_0021), UniProt O51053, EC 2.4.99.17
  7-aminomethyl-7-carbaguanosine(34) in tRNA + S-adenosyl-L-methionine = epoxyqueuosine(34) in tRNA + adenine + L-methionine + 2 H(+) [RHEA:32155]
  Location: Cytoplasm
  Evidence for the pathway: by sequence model
Member: Queuine tRNA-ribosyltransferase, gene tgt (BB_0809), UniProt O51749, EC 2.4.2.29
  7-aminomethyl-7-carbaguanine + guanosine(34) in tRNA = 7-aminomethyl-7-carbaguanosine(34) in tRNA + guanine [RHEA:24104]
  Cofactors: Zn(2+)
  Evidence for the pathway: by sequence model
